19-Chloroproansamitocin (cpd21367) in ModelSEED biochemistry

formula C25H32ClNO6, charge 0, mass 477.0; SMILES CO[C@@H]1/C=C/C=C(\C)Cc2cc(O)c(Cl)c(c2)NC(=O)C[C@H](O)/C(C)=C/[C@H](C)[C@@H](O)CC1=O; InChIKey GJTIYVOPSZQHSS-SKFVYDBLSA-N

KEGG C20134; MetaCyc CPD-25391

Formed in:
- Proansamitocin <=> 19-Chloroproansamitocin (rxn16692)
- O2 + H+ + Cl- + FADH2 + Proansamitocin => 2 H2O + FAD + 19-Chloroproansamitocin (rxn60228)
Consumed in:
- 19-Chloroproansamitocin <=> 20-O-Methyl-19-chloroproansamitocin (rxn16693)
- S-Adenosyl-L-methionine + 19-Chloroproansamitocin <=> S-Adenosyl-homocysteine + H+ + 20-O-Methyl-19-chloroproansamitocin (rxn57282)